A mathematical model

Compartments: comp_0 (size 1); blood monocytes (size 1); default (size 1)

Species
- IL17RC [blood monocytes]: symbol species_0; initial 0; Ensembl ENSG00000163702
- Mitochondria [default]: symbol species_1; initial 0
- cytokines [comp_0]: symbol species_2; initial 0
- IL17RA [blood monocytes]: symbol species_3; initial 0; Ensembl ENSG00000177663
- orf3a [default]: symbol species_4; initial 0; UniProt P0DTC3. PDB structure for SARS-CoV strain: 6JYT
- mitochondrial dysfunction [default]: symbol species_5; initial 0
- IL17A [default]: symbol species_6; initial 0; Ensembl ENSG00000112115
- Endothelial cell senescence [default]: symbol species_7; initial 0
- orf8 [default]: symbol species_8; initial 0; UniProt P0DTC8. PDB structure for SARS-CoV strain: 6JYT
- ANO6 [comp_0]: symbol species_9; initial 0; Ensembl ENSG00000177119
- STING pathway in 
Kawasaki-like disease and COVID-19 [default]: symbol species_10; initial 0
- nsp4 [default]: symbol species_11; initial 0; UniProt PRO_0000449622. PDB structure for SARS-CoV strain: 6JYT; PRO_0000449622
- d7884 [default]: symbol species_12; initial 0
- TLR4 [comp_0]: symbol species_13; initial 0; UniProt O00206 TLR4

Reactions
1. idfdb6485f (biochemical reaction): orf3a [default] => ANO6 [comp_0]
2. d59be (biochemical reaction): cytokines [comp_0] => STING pathway in 
Kawasaki-like disease and COVID-19 [default]
3. idd9091555 (catalysis): ANO6 [comp_0] => Endothelial cell senescence [default]
4. idb1b532 (biochemical reaction): orf8 [default] => IL17RA [blood monocytes]
   PMID 35343786
5. eac76 (biochemical reaction): orf8 [default] => IL17RC [blood monocytes]
   PMID 35343786
6. id72dcf03a (biochemical reaction): orf3a [default] => TLR4 [comp_0]
7. id5ee290e4 (catalysis): nsp4 [default] => Mitochondria [default]
8. id402ab7a3 (catalysis): TLR4 [comp_0] => Endothelial cell senescence [default]
9. idca541aa (biochemical reaction): mitochondrial dysfunction [default] => cytokines [comp_0]

This is WP5256 (SBML model, repository wikipathways/SARS-CoV-2-WikiPathways).



GABA SARS-CoV-2
[Label:bef69] Label cannot be part of reaction. Tranforming to Unknown [Label:dc277] Label cannot be part of reaction. Tranforming to Unknown [Label:d35b0] Label cannot be part of reaction. Tranforming to Unknown [Mitochondria:c3547] Shape can not be part of reaction. Tranforming to Unknown [SARS-CoV-2:c8487] OVAL cannot be part of a complex. Skipping. [Complex:f285c] Empty element is invalid [Complex:f5e66] Empty element is invalid [Complex:acfe9] Empty element is invalid [Complex:a7a8e] Empty element is invalid